Chlorophyll a Degradation (MetaCyc pathway class)

ModelSEED biochemistry holds 10 reactions in this class.

Broader classes: Tetrapyrrole Degradation; Cofactor, Prosthetic Group, Electron Carrier Degradation; Degradation/Utilization/Assimilation

Pathways whose reactions all fall in this class (3):
- chlorophyll a degradation I (7 reactions)
- chlorophyll a degradation II (6 reactions)
- chlorophyll a degradation III (3 reactions)